Traditional Chinese medicine in osteoporosis: from pathogenesis to potential activity
Traditional Chinese medicine in osteoporosis: from pathogenesis to potential activity. Gang Cao, et al. Front Pharmacol. 2024;15:1370900. PMC11019011, F4

Role of the TGF-β/BMP signaling pathway in osteoporosis. Transforming growth factor-beta, TGF-β; TGF-β type I receptor, TβR; runt-related transcription factor 2, Runx2; histone deacetylases, HDACs; mitogen-activated protein kinase, MAPK; bone morphogenetic protein, BMP; tumor necrosis factor-α, TNF-α; and nuclear factor-κB, NF-κB.

Text mining of the figure suggests these Homo sapiens genes: SMAD4, SMAD1, SMAD5, RUNX2, SMAD2, SMAD3
